Pathway figure: Tumor-Derived Extracellular Vesicles Promote Activation of Carcinoma-Associated Fibroblasts and Facilitate Invasion and Metastasis of Ovarian Cancer by Carrying miR-630
Paper: Tumor-Derived Extracellular Vesicles Promote Activation of Carcinoma-Associated Fibroblasts and Facilitate Invasion and Metastasis of Ovarian Cancer by Carrying miR-630. Yulan Cui, et al. Front Cell Dev Biol. 2021;9:652322. PMC8277948, F10
Possible Homo sapiens genes, matched automatically to the figure's text: MIR630, KLF6, FAP

Caption: Mechanism diagram. EVs activated CAFs and promoted invasion and metastasis of OC cells via the miR-630/KLF6 axis. OC cells-derived EVs could be internalized by NFs, so miR-630 carried by EVs could enter into NFs to promote activation of CAFs and facilitate invasion and metastasis of OC by targeting KLF6 and activating the NF-κB pathway.
